Steroid metabolism in Homo sapiens
Subsystem of Recon 2, a genome-scale metabolic model of Homo sapiens, version 2.04. It holds 76 reactions and 43 genes.

1. 5alpha-Dihydrotestosterone sulfotransferase (5ADTSTSTERONESULT), EC 2.8.2.2
   (2R,3S,4R,5R)-5-(6-amino-9H-purin-9-yl)-4-hydroxy-2-({[(sulfonatooxy)phosphinato]oxy}methyl)oxolan-3-yl phosphate + 17beta-hydroxy-5alpha-androstan-3-one → H+ + adenosine 3',5'-bismonophosphate(4-) + 5alpha-Dihydrotestosterone sulfate  (cytosol)
   Genes: (SULT2A1) or (SULT1A3)
   Evidence: PMID 1588921, 16399349

2. 11-beta-hydroxysteroid dehydrogenase type 1 (HSD11B1r), EC 1.1.1.146
   H+ + NADPH + cortisone ⇌ NADP+ + cortisol  (endoplasmic reticulum)
   Genes: (HSD11B1) or (HSD11B1)
   Evidence: PMID 11673786, 15466942, 7859916

3. 11-beta-hydroxysteroid dehydrogenase type 2 (HSD11B2r), EC 1.1.1.146
   H+ + NADH + cortisone ⇌ NAD+ + cortisol  (endoplasmic reticulum)
   Genes: HSD11B2
   Evidence: PMID 11673786, 15466942, 7859916

4. RE2768 (RE2768R)
   H+ + NADPH + cortisol → acetaldehyde + H2O + NADP+ + 11beta-Hydroxyandrost-4-ene-3,17-dione  (endoplasmic reticulum)
   Genes: CYP17A1
   Evidence: PMID 10049998

5. Cytochrome P450 11A1, mitochondrial [Precursor] (P45011A1m), EC 1.14.15.67
   H+ + NADPH + 2 O2 + cholesterol → 2 H2O + NADP+ + 4-methylpentanal + pregnenolone  (mitochondrion)
   Genes: CYP11A1
   Evidence: PMID 16232916
   Note: reaction sequence mx steps, grouped into single reaction uses adrenal ferredoxin NJ

6. Steroid 11-beta-hydroxylase (P45011B11m), EC 1.14.15.4
   11-deoxycorticosterone + H+ + NADPH + O2 → H2O + NADP+ + corticosterone  (mitochondrion)
   Genes: CYP11B1
   Evidence: PMID 1741400
   Note: Characterization of cyp11b1 activity in transfected cos-7 cells using 11-deoxycorticosterone (DOC) as substrate and corticosterone formation quantifed by HPLC

7. Steroid 11-beta-hydroxylase (P45011B12m), EC 1.14.15.4
   11-deoxycortisol + H+ + NADPH + O2 → H2O + NADP+ + cortisol  (mitochondrion)
   Genes: CYP11B1
   Evidence: PMID 15755848, 1741400
   Note: both PMID's refer to enzymatic data being characterised in transfected (with human cyp11b1) cos-7 cells for the conversion of  11-deoxycortisol to cortisol

8. RE2768 (RE2768M)
   H+ + 2 NADPH + O2 + cortisol → 2 H2O + 2 NADP+ + acetate + 11beta-Hydroxyandrost-4-ene-3,17-dione  (mitochondrion)
   Genes: CYP17A1
   Evidence: PMID 10049998

9. Steroid 11-beta-hydroxylase (P45011B21m), EC 1.14.15.4
   11-deoxycorticosterone + H+ + NADPH + 2 O2 → 2 H2O + NADP+ + aldosterone  (mitochondrion)
   Genes: CYP11B2
   Evidence: PMID 1741400
   Note: Characterization of cyp11b1 activity in transfected cos-7 cells using 11-deoxycorticosterone (DOC) as substrate and quantifying aldosterone production by HPLC

10. Steryl-sulfatase (STS1r), EC 3.1.6.2
   H2O + 3beta-hydroxyandrost-5-en-17-one 3-sulfate(1-) → H+ + 3beta-hydroxyandrost-5-en-17-one + sulfate  (endoplasmic reticulum)
   Genes: STS
   Evidence: PMID 2668275, 6957717

11. 3 beta-hydroxysteroid dehydrogenase/delta 5-->4-isomerase type I (HSD3B12r), EC 5.3.3.1
   NAD+ + 3beta-hydroxyandrost-5-en-17-one → H+ + NADH + androst-4-ene-3,17-dione  (endoplasmic reticulum)
   Genes: HSD3B2
   Evidence: PMID 12832414
   Note: kinetic studies done with recombinant human cDNA transfected into baculovirus

12. 17-beta-hydroxysteroid dehydrogenase (HSD17B2r), EC 1.1.1.62
   H+ + NADH + androst-4-ene-3,17-dione → NAD+ + testosterone  (endoplasmic reticulum)
   Genes: HSD17B2
   Evidence: PMID 8099587
   Note: microsomal NAD as cofactor HSD type 2 recheck/confirm comparmentalization - type 1: cytosol, types 2,3: microsomes NJ

13. aromatase (P45019A2r), EC 1.14.14.1
   2 O2 + NADPH + testosterone → 2 H2O + NADP+ + Estradiol c + Formate  (endoplasmic reticulum)
   Genes: (CYP19A1) or (CYP19A1)
   Evidence: PMID 2208160
   Note: human aromatase cDNA transfected cell lines used and kinetic properties described with tritiated androstenedione as substrate

14. cytochrome P450 1B1 (P4501B1r), EC 1.14.14.1
   O2 + H+ + NADPH + Estradiol c → H2O + NADP+ + 4,17 dihydroxy estradiol  (endoplasmic reticulum)
   Genes: (CYP1B1) or (CYP3A4)
   Evidence: PMID 15579107, 8910454
   Note: _4 hydroxylation of 17 beta estradiol NJ

15. UDP-glucuronosyltransferase 1-10 precursor, microsomal (UGT1A6r), EC 2.4.1.17
   Estradiol c + UDP-D-glucuronate → 17beta-estradiol 3-glucosiduronic acid + UDP  (endoplasmic reticulum)
   Genes: (UGT1A10) or (UGT1A8)
   Evidence: PMID 15117964, 9295054

16. cytochrome p450 P450 3A43 (P4503A43r), EC 1.14.14.1
   O2 + H+ + NADPH + testosterone → H2O + NADP+ + w hydroxy testosterone  (endoplasmic reticulum)
   Genes: (CYP3A43) or (CYP3A43) or (CYP3A43)
   Evidence: PMID 15579107
   Note: omega hydroxylation of testosterone NJ

17. cytochrome p450 P450 3A7 (P4503A7r)
   O2 + H+ + NADPH + testosterone → 6 beta hydroxy testosterone + H2O + NADP+  (endoplasmic reticulum)
   Genes: CYP3A7
   Evidence: PMID 15579107, 2722762
   Note: _3 beta hydroxylation of testosterone NJ

18. 3-oxo-5-alpha-steroid 4-dehydrogenase (SR5ARr), EC 1.3.99.5
   H+ + NADPH + testosterone → 17beta-hydroxy-5alpha-androstan-3-one + NADP+  (endoplasmic reticulum)
   Genes: (SRD5A2) or (SRD5A1)
   Evidence: PMID 2339109
   Note: there are actually two types, but the difference between them lies in optimal pH function - grouped as one reaction at his point to eliminate redundancy. NADP known to be cofactor NJ. human 5alpha-HSD activity determined in transfected COS cells using C-14 labelled testosterone as substrate

19. UDP-glucuronosyltransferase 1-10 precursor, microsomal (UGT1A9r), EC 2.4.1.17
   17beta-hydroxy-5alpha-androstan-3-one + UDP-D-glucuronate → 5alpha-Dihydrotestosterone glucuronide + UDP  (endoplasmic reticulum)
   Genes: UGT2B28
   Evidence: PMID 11300766

20. UDP-glucuronosyltransferase 1-10 precursor, microsomal (UGT1A4r), EC 2.4.1.17
   testosterone + UDP-D-glucuronate → UDP + testosterone 3-glucosiduronic acid  (endoplasmic reticulum)
   Genes: (UGT1A10) or (UGT2B28) or (UGT1A8)
   Evidence: PMID 11300766, 15117964, 9295054

21. aromatase (P45019A1r), EC 1.14.14.1
   2 O2 + NADPH + androst-4-ene-3,17-dione → 2 H2O + NADP+ + Estrone cytosol + Formate  (endoplasmic reticulum)
   Genes: (CYP19A1) or (CYP19A1)
   Evidence: PMID 16322257
   Note: Kinetic parameters determined for wild type aromatase and allozymes with tritiated androstenedione as substrate

22. testicular 17-beta-hydroxysteroid dehydrogenase (HSD17B7r), EC 1.1.1.62
   H+ + NADPH + Estrone cytosol → NADP+ + Estradiol c  (endoplasmic reticulum)
   Genes: HSD17B7
   Evidence: PMID 12732193
   Note: Recombinant cDNA from human granulosa cells were purified and used in an enzyme assay, Km and Kcat values quantified

23. 17-beta-hydroxysteroid dehydrogenase (HSD17B8r), EC 1.1.1.62
   H+ + NADH + Estrone cytosol → NAD+ + Estradiol c  (endoplasmic reticulum)
   Genes: HSD17B2
   Evidence: PMID 8099587
   Note: microsomal NAD as cofactor HSD type 2 recheck/confirm comparmentalization - type 1: cytosol, types 2,3: microsomes NJ

24. UDP-glucuronosyltransferase 1-10 precursor, microsomal (UGT1A1r), EC 2.4.1.17
   Estrone cytosol + UDP-D-glucuronate → estrone 3-glucosiduronic acid + UDP  (endoplasmic reticulum)
   Genes: (UGT1A10) or (UGT1A8)
   Evidence: PMID 15117964, 9295054

25. 3-oxo-5-alpha-steroid 4-dehydrogenase (SR5AR2r), EC 1.3.99.5
   H+ + NADPH + androst-4-ene-3,17-dione → NADP+ + 5alpha-androstane-3,17-dione  (endoplasmic reticulum)
   Genes: (SRD5A1) or (SRD5A2)
   Evidence: PMID 14643063
   Note: see PMID: 14643063 there are actually two types, but the difference between them lies in optimal pH function - grouped as one reaction at his point to eliminate redundancy. NADP known to be cofactor NJ

26. 3 alpha-hydroxysteroid dehydrogenase (type 3) (HSD3A1r), EC 1.1.1.225
   H+ + NADH + 5alpha-androstane-3,17-dione ⇌ androsterone + NAD+  (endoplasmic reticulum)
   Genes: AKR1C4
   Evidence: PMID 14643063, 7650035
   Note: Microsomal rxn see PMID: 14643063 substrate specificity still not clear (nad vs nadp) NJ

27. 17-beta-hydroxysteroid dehydrogenase (type 7) (HSD17B9r), EC 1.1.1.62
   1.5 O2 + androsterone + H+ + NADPH → 2 H2O + NADP+ + 16alpha-hydroxydehydroepiandrosterone  (endoplasmic reticulum)
   Genes: HSD17B7
   Evidence: PMID 14643063
   Note: see PMID: 14643063 inferred use of O2 for oxidation - biochemical details have not yet been experimentally elucidated NJ

28. 3 beta-hydroxysteroid dehydrogenase type 1 (HSD3B2r)
   H+ + NADH + 16alpha-hydroxydehydroepiandrosterone → H2O + NAD+ + 5alpha-androstane-3,17-dione  (endoplasmic reticulum)
   Genes: HSD3B2
   Evidence: PMID 11384872, 14643063
   Note: see PMID: 14643063 specific cofactors/etc have not yet been determined - largely inferred NJ

29. 3 alpha-hydroxysteroid dehydrogenase (type 3) (HSD3A2r), EC 1.1.1.225
   H+ + NADPH + 5alpha-androstane-3,17-dione ⇌ androsterone + NADP+  (endoplasmic reticulum)
   Genes: AKR1C4
   Evidence: PMID 14643063, 7650035
   Note: Microsomal rxn see PMID: 14643063 substrate specificity still not clear (nad vs nadp) NJ

30. UDP-glucuronosyltransferase 1-10 precursor, microsomal (UGT1A3r), EC 2.4.1.17
   androsterone + UDP-D-glucuronate → androsterone 3-glucosiduronic acid + UDP  (endoplasmic reticulum)
   Genes: (UGT2B7) or (UGT1A10) or (UGT2B28) or (UGT1A8) or (UGT2B17)
   Evidence: PMID 11300766, 14643063, 15117964, 9295054

31. 3 beta-hydroxysteroid dehydrogenase type 1 (HSD3B3r)
   H+ + NADPH + 16alpha-hydroxydehydroepiandrosterone → H2O + NADP+ + 5alpha-androstane-3,17-dione  (endoplasmic reticulum)
   Genes: HSD3B2
   Evidence: PMID 11384872, 14643063
   Note: see PMID: 14643063 specific cofactors/etc have not yet been determined - largely inferred NJ

32. testicular 17-beta-hydroxysteroid dehydrogenase (HSD17B3r), EC 1.1.1.62
   H+ + NADPH + androst-4-ene-3,17-dione → NADP+ + testosterone  (endoplasmic reticulum)
   Genes: HSD17B3
   Evidence: PMID 12429500
   Note: Human kidney cell line used and Km/Vmax quantified

33. RE1099 (RE1099R), EC 3.1.6.2
   H2O + 17alpha-hydroxypregnenolone sulfate ⇌ H+ + 17alpha-hydroxypregnenolone + sulfate  (endoplasmic reticulum)
   Genes: STS
   Evidence: PMID 10049998, 1606923

34. 3 beta-hydroxysteroid dehydrogenase/delta 5-->4-isomerase type I (HSD3B13r), EC 5.3.3.1
   NAD+ + 17alpha-hydroxypregnenolone → H+ + NADH + 17alpha-hydroxyprogesterone  (endoplasmic reticulum)
   Genes: HSD3B2
   Evidence: PMID 12205101
   Note: Human 3betaHSD type1 recombinantly expressed in baculovirus, kinetic parameters determined using 17alpha-hydroxypregnenolone as substrate and isomerase activity quantified with dehydroepiandrosterone as substrate

35. Cytochrome P450 17A1 (P45017A4r), EC 1.14.99.9
   0.5 O2 + H+ + NADPH + 17alpha-hydroxyprogesterone → acetaldehyde + H2O + NADP+ + androst-4-ene-3,17-dione  (endoplasmic reticulum)
   Genes: CYP17A1
   Evidence: PMID 12915666
   Note: ER noted in locuslink ref - RETURN AND CHECK AFTER DEEPER LIT SEARCH NJ. Kinetic parameters quantified using microsomal proteins from fetal testicular tissue with tritiated hydroxy-progesterone as substrate

36. Steroid 21-hydroxylase (P45021A2r), EC 1.14.99.10
   O2 + H+ + NADPH + 17alpha-hydroxyprogesterone → 11-deoxycortisol + H2O + NADP+  (endoplasmic reticulum)
   Genes: CYP21A2
   Evidence: PMID 16541276, 18381579, 18381580
   Note: aka CYP21B NJ. human cyp21a2 kinetic activity characterised in transfected cos-1 cells with tritiated hydroxy-progesterone and progesterone as substrates

37. RE1096 (RE1096R)
   O2 + NADPH + 17alpha-hydroxyprogesterone → H2O + NADP+ + androst-4-ene-3,17-dione + acetate  (endoplasmic reticulum)
   Genes: CYP17A1
   Evidence: PMID 10049998, 7578007

38. Cytochrome P450 17A1 (P45017A2r), EC 1.14.99.9
   0.5 O2 + H+ + NADPH + 17alpha-hydroxypregnenolone → acetaldehyde + H2O + NADP+ + 3beta-hydroxyandrost-5-en-17-one  (endoplasmic reticulum)
   Genes: CYP17A1
   Evidence: PMID 12915666, 7893148
   Note: ER noted in locuslink ref - RETURN AND CHECK AFTER DEEPER LIT SEARCH NJ. PMID_12915666 quantifies kinetic parameters using microsomal proteins from fetal testicular tissue with tritiated hydroxy-pregnenolone as substrate

39. RE1134 (RE1134R)
   O2 + NADPH + 17alpha-hydroxypregnenolone → H2O + NADP+ + 3beta-hydroxyandrost-5-en-17-one + acetate  (endoplasmic reticulum)
   Genes: CYP17A1
   Evidence: PMID 10049998, 7578007

40. RE1100 (RE1100R), EC 3.1.6.2
   H2O + cholesterol sulfate ⇌ H+ + cholesterol + sulfate  (endoplasmic reticulum)
   Genes: STS
   Evidence: PMID 10049998, 1606923

41. RE1135 (RE1135R), EC 3.1.6.2
   H2O + pregnenolone sulfate ⇌ H+ + pregnenolone + sulfate  (endoplasmic reticulum)
   Genes: STS
   Evidence: PMID 10049998, 1606923

42. 3 beta-hydroxysteroid dehydrogenase/delta 5-->4-isomerase type I (HSD3B11r), EC 5.3.3.1
   NAD+ + pregnenolone → H+ + NADH + progesterone  (endoplasmic reticulum)
   Genes: HSD3B2
   Evidence: PMID 16023337
   Note: progesterone prduction measured after the incubation of human granulosa cells with pregnenolone

43. Cytochrome P450 17A1 (P45017A3r), EC 1.14.99.9
   O2 + H+ + NADPH + progesterone → H2O + NADP+ + 17alpha-hydroxyprogesterone  (endoplasmic reticulum)
   Genes: CYP17A1
   Evidence: PMID 7893148
   Note: ER inferred from lit ref  - RETURN AND CHECK AFTER DEEPER LIT SEARCH NJ. Kinetic studies conducted with recombinant e.coli transfected with human p450c17 with progesterone used as substrate and 17alpha-hydroxyprogesterone formation quantified

44. Steroid 21-hydroxylase (P45021A1r), EC 1.14.99.10
   O2 + H+ + NADPH + progesterone → 11-deoxycorticosterone + H2O + NADP+  (endoplasmic reticulum)
   Genes: CYP21A2
   Evidence: PMID 16541276, 18381579, 18381580
   Note: aka CYP21B NJ. human cyp21a2 kinetic activity characterised in transfected cos-1 cells with tritiated hydroxy-progesterone and progesterone as substrates

45. Cytochrome P450 17A1 (P45017A1r), EC 1.14.99.9
   O2 + H+ + NADPH + pregnenolone → H2O + NADP+ + 17alpha-hydroxypregnenolone  (endoplasmic reticulum)
   Genes: CYP17A1
   Evidence: PMID 7893148
   Note: cytosolic by default - RETURN AND CHECK AFTER DEEPER LIT SEARCH NJ. Kinetic studies conducted with recombinant e.coli transfected with human p450c17 with pregnenolone as substrate

46. Steryl-sulfatase (STS2r), EC 3.1.6.2
   H2O + estrone 3-sulfate(1-) → H+ + Estrone cytosol + sulfate  (endoplasmic reticulum)
   Genes: STS
   Evidence: PMID 2668275, 6957717

47. testosterone sulfotransferase (TSTSTERONESULT), EC 2.8.2.2
   (2R,3S,4R,5R)-5-(6-amino-9H-purin-9-yl)-4-hydroxy-2-({[(sulfonatooxy)phosphinato]oxy}methyl)oxolan-3-yl phosphate + testosterone → H+ + adenosine 3',5'-bismonophosphate(4-) + testosterone sulfate  (cytosol)
   Genes: (SULT2A1) or (SULT2A1) or (SULT1A3)
   Evidence: PMID 1588921, 16399349

48. UDP-glucuronosyltransferase 1-10 precursor, microsomal (UGT1A10r), EC 2.4.1.17
   bilirubin(2-) + 2 H+ + UDP-D-glucuronate ⇌ mono(glucosyluronic acid)bilirubin(2-) + UDP  (endoplasmic reticulum)
   Genes: UGT1A8
   Evidence: PMID 7945246
   Note: bil is taken up by cell - made reversible (actual measurements of deltaG/reversibility not described in literature currently) NJ. rate of estradiol (alpha and beta) glucuronidation by human bilirubin UGT quantified

49. UDP-glucuronosyltransferase 1-10 precursor, microsomal (UGT1A2r), EC 2.4.1.17
   bilirubin(2-) + 2 UDP-D-glucuronate → bis(beta-glucosyluronate)bilirubin + 2 UDP  (endoplasmic reticulum)
   Genes: (UGT1A10) or (UGT1A8) or (UGT1A6) or (UGT1A5) or (UGT1A9) or (UGT1A1) or (UGT1A3) or (UGT1A7) or (UGT1A4)
   Evidence: PMID 15117964, 9295054

50. UDP-glucuronosyltransferase 1-10 precursor, microsomal (UGT1A7r), EC 2.4.1.17
   UDP-D-glucuronate + 3alpha-hydroxy-5beta-androstan-17-one → 3alpha-hydroxy-5beta-androstan-17-one 3-glucosiduronic acid + UDP  (endoplasmic reticulum)
   Genes: (UGT1A10) or (UGT1A8)
   Evidence: PMID 15117964, 9295054

51. UDP-glucuronosyltransferase 1-10 precursor, microsomal (UGT1A8r), EC 2.4.1.17
   Estriol c + UDP-D-glucuronate → 16-Glucuronide-estriol + UDP  (endoplasmic reticulum)
   Genes: (UGT2B4) or (UGT1A10) or (UGT2B28) or (UGT1A8)
   Evidence: PMID 11300766, 15117964, 8333863, 9295054

52. RE1096 (RE1096M)
   NADPH + O2 + 17alpha-hydroxyprogesterone → H2O + NADP+ + acetate + androst-4-ene-3,17-dione  (mitochondrion)
   Genes: CYP17A1
   Evidence: PMID 10049998, 7578007

53. RE1099 (RE1099C), EC 3.1.6.2
   H2O + 17alpha-hydroxypregnenolone sulfate ⇌ H+ + sulfate + 17alpha-hydroxypregnenolone  (cytosol)
   Genes: STS
   Evidence: PMID 10049998, 1606923

54. 3 beta-hydroxysteroid dehydrogenase/delta 5-->4-isomerase type I (HSD3B13), EC 5.3.3.1
   NAD+ + 17alpha-hydroxypregnenolone → H+ + NADH + 17alpha-hydroxyprogesterone  (cytosol)
   Genes: HSD3B1
   Evidence: PMID 12205101
   Note: Human 3betaHSD type1 recombinantly expressed in baculovirus, kinetic parameters determined using 17alpha-hydroxypregnenolone as substrate and isomerase activity quantified with dehydroepiandrosterone as substrate

55. RE1096 (RE1096C)
   O2 + NADPH + 17alpha-hydroxyprogesterone → H2O + NADP+ + acetate + androst-4-ene-3,17-dione  (cytosol)
   Evidence: PMID 10049998, 7578007

56. RE2766 (RE2766C), EC 1.1.1.62
   NADP+ + testosterone ⇌ H+ + NADPH + androst-4-ene-3,17-dione  (cytosol)
   Genes: RDH8
   Evidence: PMID 10049998

57. RE1134 (RE1134C)
   O2 + NADPH + 17alpha-hydroxypregnenolone → H2O + NADP+ + acetate + 3beta-hydroxyandrost-5-en-17-one  (cytosol)
   Evidence: PMID 10049998, 7578007

58. Dehydroepiandrosterone sulfotransferase (DHEASULT), EC 2.8.2.2
   (2R,3S,4R,5R)-5-(6-amino-9H-purin-9-yl)-4-hydroxy-2-({[(sulfonatooxy)phosphinato]oxy}methyl)oxolan-3-yl phosphate + 3beta-hydroxyandrost-5-en-17-one → H+ + adenosine 3',5'-bismonophosphate(4-) + 3beta-hydroxyandrost-5-en-17-one 3-sulfate(1-)  (cytosol)
   Genes: (SULT1E1) or (SULT2A1) or (SULT1A3)
   Evidence: PMID 11535246, 1588921

59. Steryl-sulfatase (STS1), EC 3.1.6.2
   H2O + 3beta-hydroxyandrost-5-en-17-one 3-sulfate(1-) → H+ + 3beta-hydroxyandrost-5-en-17-one + sulfate  (cytosol)
   Genes: STS
   Evidence: PMID 2668275, 6957717

60. RE1100 (RE1100C), EC 3.1.6.2
   H2O + cholesterol sulfate ⇌ H+ + cholesterol + sulfate  (cytosol)
   Genes: STS
   Evidence: PMID 10049998, 1606923

61. steroid sulfotransferase (CHSTEROLSULT), EC 2.8.2.2
   (2R,3S,4R,5R)-5-(6-amino-9H-purin-9-yl)-4-hydroxy-2-({[(sulfonatooxy)phosphinato]oxy}methyl)oxolan-3-yl phosphate + cholesterol → H+ + adenosine 3',5'-bismonophosphate(4-) + cholesterol sulfate  (cytosol)
   Genes: (SULT2B1) or (SULT1A3)
   Evidence: PMID 12145317, 9799594

62. RE1135 (RE1135C), EC 3.1.6.2
   H2O + pregnenolone sulfate ⇌ H+ + sulfate + pregnenolone  (cytosol)
   Genes: STS
   Evidence: PMID 10049998, 1606923

63. 3 beta-hydroxysteroid dehydrogenase/delta 5-->4-isomerase type I (HSD3B11), EC 5.3.3.1
   NAD+ + pregnenolone → H+ + NADH + progesterone  (cytosol)
   Genes: HSD3B1
   Evidence: PMID 16023337
   Note: progesterone prduction measured after the incubation of human granulosa cells with pregnenolone

64. aldo-keto reductase family 1, member C1 (chlordecone reductase; 3-alpha hydroxysteroid dehydrogenase, type I; dihydrodiol dehydrogenase 4) (AKR1C1), EC 1.3.1.20
   H+ + NADPH + progesterone → NADP+ + (20S)-20-hydroxypregn-4-en-3-one  (cytosol)
   Genes: AKR1C1
   Evidence: PMID 8486699

65. steroid sulfotransferase (PRGNLONESULT), EC 2.8.2.2
   (2R,3S,4R,5R)-5-(6-amino-9H-purin-9-yl)-4-hydroxy-2-({[(sulfonatooxy)phosphinato]oxy}methyl)oxolan-3-yl phosphate + pregnenolone → H+ + adenosine 3',5'-bismonophosphate(4-) + pregnenolone sulfate  (cytosol)
   Genes: (SULT2A1) or (SULT2B1) or (SULT1A3)
   Evidence: PMID 12145317, 9799594

66. RE1099 (RE1099G), EC 3.1.6.2
   H2O + 17alpha-hydroxypregnenolone sulfate ⇌ H+ + sulfate + 17alpha-hydroxypregnenolone  (Golgi apparatus)
   Genes: STS
   Evidence: PMID 10049998, 1606923

67. RE1100 (RE1100G), EC 3.1.6.2
   H2O + cholesterol sulfate ⇌ H+ + cholesterol + sulfate  (Golgi apparatus)
   Genes: STS
   Evidence: PMID 10049998, 1606923
   Note: IT - fixed proton

68. RE1135 (RE1135G), EC 3.1.6.2
   H2O + pregnenolone sulfate ⇌ H+ + sulfate + pregnenolone  (Golgi apparatus)
   Genes: STS
   Evidence: PMID 10049998, 1606923
   Note: IT - fixed proton

69. RE1099 (RE1099L), EC 3.1.6.2
   H2O + 17alpha-hydroxypregnenolone sulfate ⇌ H+ + sulfate + 17alpha-hydroxypregnenolone  (lysosome)
   Genes: STS
   Evidence: PMID 10049998, 1606923

70. RE1100 (RE1100L), EC 3.1.6.2
   H2O + cholesterol sulfate ⇌ H+ + sulfate + cholesterol  (lysosome)
   Genes: STS
   Evidence: PMID 10049998, 1606923
   Note: IT - fixed proton

71. RE1135 (RE1135L), EC 3.1.6.2
   H2O + pregnenolone sulfate ⇌ H+ + sulfate + pregnenolone  (lysosome)
   Genes: STS
   Evidence: PMID 10049998, 1606923
   Note: IT - fixed proton

72. RE1134 (RE1134M)
   NADPH + O2 + 17alpha-hydroxypregnenolone → H2O + NADP+ + acetate + 3beta-hydroxyandrost-5-en-17-one  (mitochondrion)
   Genes: CYP17A1
   Evidence: PMID 10049998, 7578007

73. RE2768 (RE2768C)
   O2 + H+ + 2 NADPH + cortisol → 2 H2O + 2 NADP+ + acetate + 11beta-Hydroxyandrost-4-ene-3,17-dione  (cytosol)
   Evidence: PMID 10049998

74. Estrogen sulfotransferase (ESTSULT), EC 2.8.2.4
   (2R,3S,4R,5R)-5-(6-amino-9H-purin-9-yl)-4-hydroxy-2-({[(sulfonatooxy)phosphinato]oxy}methyl)oxolan-3-yl phosphate + Estrone cytosol → H+ + adenosine 3',5'-bismonophosphate(4-) + estrone 3-sulfate(1-)  (cytosol)
   Genes: (SULT1E1) or (SULT1A1) or (SULT1A1) or (SULT1A1) or (SULT1A1) or (SULT1A1) or (SULT1A3)
   Evidence: PMID 11535246, 8185618

75. Steryl-sulfatase (STS2), EC 3.1.6.2
   H2O + estrone 3-sulfate(1-) → H+ + Estrone cytosol + sulfate  (cytosol)
   Genes: STS
   Evidence: PMID 2668275, 6957717

76. testicular 17-beta-hydroxysteroid dehydrogenase (HSD17B1), EC 1.1.1.62
   H+ + NADPH + Estrone cytosol ⇌ NADP+ + Estradiol c  (cytosol)
   Genes: (HSD17B1) or (HSD17B8)
   Evidence: PMID 12943747
   Note: direct enzymatic rates quantified in human brain tissue

Genes: SULT2A1, SULT1A3, AKR1C1, SULT2B1, SULT1E1, SULT1A1, HSD11B1, HSD11B2, HSD17B1, HSD17B8, HSD17B2, HSD17B7, AKR1C4, HSD3B1, HSD3B2, CYP11A1, CYP11B1, CYP11B2, CYP17A1, CYP19A1, CYP1B1, CYP3A4, CYP21A2, CYP3A43, CYP3A7, SRD5A1, SRD5A2, STS, UGT1A8, UGT1A10, UGT1A6, UGT1A5, UGT1A9, UGT1A1, UGT1A3, UGT1A7, UGT1A4, UGT2B7, UGT2B28, UGT2B17, UGT2B4, RDH8, HSD17B3